Biosynthetic pathway of ginsenosides
Progress on the Studies of the Key Enzymes of Ginsenoside Biosynthesis. Jin-Ling Yang, et al. Molecules. 2018 Mar;23(3):589. PMC6017814, F1
